ABCA3
Type: protein
Organism: Homo sapiens
Identifier: Q99758
Protein name: Phospholipid-transporting ATPase ABCA3

Curated causal relations that act on it:
SALL4 (Sal-like protein 4) increases the expression of ABCA3 by transcriptional regulation (indirect).
  Evidence (PMID 21526180; Homo sapiens): we demonstrated that SALL4 was able to bind to the promoter region of ABCA3 and activate its expression while regulating the expression of ABCG2 indirectly. SALL4 expression was positively correlated to those of ABCG2 and ABCA3 in primary leukemic patient samples